Cerebellar ataxic gait
Organism: Homo sapiens
Source: DisGeNet, disease

Members (3):
- L1CAM, SOD1, TTC19